Fabp1, Fabp2, Ppia, ApoB, Apoa4 mouse PMID:17449472
Organism: Mus musculus
Type: Gene Ontology causal activity model

Steps, upstream to downstream:
1. activity of Fabp1 [mutant phenotype: PMID 17449472]
   is causally upstream of or within step 2 (chylomicron assembly) [mutant phenotype: PMID 17449472]
2. chylomicron assembly
   occurs in: cytosol [PMID 17449472]; intestine [PMID 17449472]
3. activity of Fabp1 [mutant phenotype, sequence similarity: PMID 17449472]
   is causally upstream of or within step 4 (vesicle budding from membrane) [mutant phenotype, sequence similarity: PMID 17449472]
4. vesicle budding from membrane
   occurs in: cytosol [PMID 17449472]; intestine [PMID 17449472]
5. activity of Fabp2 [sequence similarity: PMID 17449472]
   is causally upstream of or within step 6 (chylomicron assembly) [sequence similarity: PMID 17449472]
6. chylomicron assembly
   occurs in: cytosol [PMID 17449472]; intestine [PMID 17449472]
7. activity of Ppia [sequence similarity: PMID 17449472]
   is causally upstream of or within step 8 (chylomicron assembly) [sequence similarity: PMID 17449472]
8. chylomicron assembly
   occurs in: cytosol [PMID 17449472]; intestine [PMID 17449472]
9. activity of Apob [sequence similarity: PMID 17449472]
   is causally upstream of or within step 10 (chylomicron assembly) [sequence similarity: PMID 17449472]
10. chylomicron assembly
   occurs in: cytosol [PMID 17449472]; intestine [PMID 17449472]
11. activity of Apoa4 [sequence similarity: PMID 17449472]
   is causally upstream of or within step 12 (chylomicron assembly) [sequence similarity: PMID 17449472]
12. chylomicron assembly
   occurs in: cytosol [PMID 17449472]; intestine [PMID 17449472]
13. activity of Fabp2 [sequence similarity: PMID 17449472]
   is causally upstream of or within step 14 (vesicle budding from membrane) [sequence similarity: PMID 17449472]
14. vesicle budding from membrane
   occurs in: intestine [PMID 17449472]
Other statements:
- Fabp1 (part of EMC complex (located in intestine)) [sequence similarity: PMID 17449472]

Gene products: Apoa4, Apob, Fabp1, Fabp2, Ppia